Iron uptake and metabolism in Escherichia coli DH1
Subsystem of iECDH1ME8569_1439, a genome-scale metabolic model of Escherichia coli DH1. It holds 1 reaction and 3 genes.
The model file names no subsystems; reactions are grouped by the subsystem or pathway that their identifiers have in BiGG, VMH, KEGG or MetaCyc, so a group may be only a fragment of its pathway.

- 2 Flavodoxin semi oxidized + NADPH → 2 Flavodoxin reduced + H+ + NADP+ in the cytosol. Flavodoxin reductase (NADPH), encoded by (fldA [ECDH1ME8569_0642] and fpr [ECDH1ME8569_3793]) or (fldB [ECDH1ME8569_2797] and fpr [ECDH1ME8569_3793]). MetaNetX MNXR99599.